12-HPETE
Mus musculus, Comparative Toxicogenomics Database, MeSH C021201

Interactions in context:
- 12-HPETE inhibits the reaction [Sodium Salicylate inhibits the reaction [PTGS2 protein results in increased metabolism of Arachidonic Acid]] (PMID 12538810)
- 12-HPETE inhibits the reaction [Sodium Salicylate results in decreased activity of PTGS2 protein] (PMID 12538810)
